Organism: Shewanella baltica (strain OS155 / ATCC BAA-1091)

Member: Cyclic pyranopterin monophosphate synthase, gene moaC (Sbal_0285), UniProt A3CZA5, EC 4.6.1.17
  (8S)-3',8-cyclo-7,8-dihydroguanosine 5'-triphosphate = cyclic pyranopterin phosphate + diphosphate [RHEA:49580]
  Function: Catalyzes the conversion of (8S)-3',8-cyclo-7,8-dihydroguanosine 5'-triphosphate to cyclic pyranopterin monophosphate (cPMP).
  Evidence for the pathway: by sequence model

Pathway: molybdopterin biosynthesis (cofactor biosynthesis) in Shewanella baltica (strain OS155 / ATCC BAA-1091).
